Target: LST1
Organism: Homo sapiens
Identifier: O00453
Protein name: Leukocyte-specific transcript 1 protein

Regulation collected from pathway and interaction resources:
1. PRKCB (Protein kinase C beta type) acts on LST1 [HPRD, PhosphoPoint; PMID 15090600]
2. FOXP3 (Forkhead box protein P3) regulates transcription of LST1 [HTRIdb; PMID 20554955]
3. Binding partners, no direction known: G2E3 [HPRD, SPIKE; PMID 14667819]; NR0B2 [KEGG]

Intercellular roles and location: intracellular, transmembrane